Dppa3 (MGI:MGI:1920958)
GO-CAM causal activity model. Organism: Mus musculus.

Annotated activities:
- Dppa3 acts causally upstream of or within embryonic cleavage [mutant phenotype: PMID 15018652]
Other statements:
- Dppa3 (located in cytoplasm (part of early embryonic cell (metazoa); part of 2-cell stage embryo)) [direct assay: PMID 11900980]
- Dppa3 (located in cytoplasm (part of early embryonic cell (metazoa); part of compacted morula)) [direct assay: PMID 11900980]
- Dppa3 (located in cytoplasm (part of primary oocyte)) [direct assay: PMID 11900980]
- Dppa3 (located in female pronucleus (part of animal zygote)) [direct assay: PMID 11900980]
- Dppa3 (located in male pronucleus (part of animal zygote)) [direct assay: PMID 11900980]
- Dppa3 (located in nucleus (part of early embryonic cell (metazoa); part of trophectoderm)) [direct assay: PMID 11900980]
- Dppa3 (located in nucleus (part of inner cell mass; part of early embryonic cell (metazoa))) [direct assay: PMID 11900980]